Reaction: acetate (MNXM26) + phenol (MNXM320) = 2-phenylacetate (MNXM737265) + H2O (WATER)
Mass and charge balanced.

The same reaction in each source database:
- MetaCyc: phenylacetate + H2O => phenol + acetate
- SABIO-RK: H2O + Phenylacetic acid = Acetate + Phenol

Names: carboxylesterase; arylesterase
EC numbers: 3.1.1; 3.1.1.1 (carboxylesterase); 3.1.1.2 (arylesterase); 3.7.1
Source identifiers: MetaCyc RXN-20737, SABIO-RK 8458
MetaNetX MNXR147193
